Curated chemical-gene interactions, Comparative Toxicogenomics Database
Organism: Rattus norvegicus

Effects on cell and tissue processes:
- the compound inhibits the reaction [N(6)-cyclohexyladenosine results in increased vasoconstriction], in Kidney (PMID 3559983)

Compound: 8-(4-((2-aminoethyl)aminocarbonylmethyloxy)phenyl)-1,3-dipropylxanthine (MeSH C051869)
